IMP biosynthesis via salvage pathway in Vibrio harveyi (Beneckea harveyi)

Class: Purine metabolism

Sub-pathway: IMP from hypoxanthine
Step 1 of 1: Hypoxanthine phosphoribosyltransferase, gene hpt, UniProt P18134, EC 2.4.2.8
  hypoxanthine + 5-phospho-alpha-D-ribose 1-diphosphate => IMP + diphosphate [RHEA:17973]
  guanine + 5-phospho-alpha-D-ribose 1-diphosphate => GMP + diphosphate [RHEA:25424]
  Cofactors: Mg(2+)
  Location: Cytoplasm
  Evidence for the pathway: by similarity
